A biochemical reaction

Equation
Eriodictyol + [Reduced NADPH---hemoprotein reductase] + Oxygen <=> Luteolin + [Oxidized NADPH---hemoprotein reductase] + 2 H2O

Compounds
H2O (C00001, H2O)
Oxygen (C00007, O2)
Luteolin (C01514, C15H10O6)
[Reduced NADPH---hemoprotein reductase] (C03024)
[Oxidized NADPH---hemoprotein reductase] (C03161)
Eriodictyol (C05631, C15H12O6)

Substrate-product pairs
Luteolin / Eriodictyol (RC00717)

Pathways
Flavonoid biosynthesis (map00941)
Biosynthesis of secondary metabolites (map01110)

This reaction is eriodictyol,[reduced NADPH---hemoprotein reductase]:oxygen oxidoreductase (luteolin-forming).
KEGG reaction R12279

Enzymes
flavone synthase II (EC 1.14.19.76)

Orthologs
flavone synthase II (CYP93B2_16, K23179)
flavone synthase II (CYP93G1, K23180)
